Curated chemical-gene interactions, Comparative Toxicogenomics Database
Organism: Dicentrarchus labrax

Effects on cell and tissue processes:
- the compound promotes the reaction [Spermine results in decreased membrane lipid catabolic process], in Mitochondria, Liver (PMID 2758801)

Compound: Cardiolipins (MeSH D002308)
